A biochemical reaction

Equation:
1,7-Dimethylxanthine + NADH + H+ + Oxygen <=> 7-Methylxanthine + NAD+ + Formaldehyde + H2O

Compounds:
H2O (C00001, H2O)
NAD+ (C00003, C21H28N7O14P2)
NADH (C00004, C21H29N7O14P2)
Oxygen (C00007, O2)
Formaldehyde (C00067, CH2O)
H+ (C00080, H)
1,7-Dimethylxanthine (C13747, C7H8N4O2)
7-Methylxanthine (C16353, C6H6N4O2)

Substrate-product pairs:
NAD+ / NADH (RC00001)
1,7-Dimethylxanthine / 7-Methylxanthine (RC00334)
Formaldehyde / 1,7-Dimethylxanthine (RC01797)

Pathways:
Caffeine metabolism (map00232)
Metabolic pathways (map01100)
Biosynthesis of secondary metabolites (map01110)
Microbial metabolism in diverse environments (map01120)

Modules:
Caffeine degradation, caffeine => xanthine (M00915)

The reaction described above: paraxanthine:oxygen oxidoreductase (N1-demethylating)
KEGG reaction R07957

Enzymes:
methylxanthine N1-demethylase (EC 1.14.13.178)

Orthologs:
methylxanthine N1-demethylase (ndmA, K21722)

Cross-references:
RHEA: 30318
